Thbs|Thbs1|Thbs2
Organism: Mus musculus

Receptors in cell-cell communication lists:
Itga3+Itgb1: listed by Baccin 2020; ecm ligand; curators' verdict: correct; PMID 16988024